Caspases
Organism: Homo sapiens
Source: HGNC, mainclass

Members (12):
- CASP1, CASP10, CASP12, CASP14, CASP2, CASP3, CASP4, CASP5, CASP6, CASP7, CASP8, CASP9